Molybdopterin biosynthesis in Bordetella parapertussis (strain 12822 / ATCC BAA-587 / NCTC 13253)

Class: Cofactor biosynthesis

Member: Cyclic pyranopterin monophosphate synthase, gene moaC (BPP1114), UniProt Q7WB92, EC 4.6.1.17
  (8S)-3',8-cyclo-7,8-dihydroguanosine 5'-triphosphate = cyclic pyranopterin phosphate + diphosphate [RHEA:49580]
  Evidence for the pathway: by sequence model
